Organism: Aspergillus candidus

Member: Indoleamine 2,3-dioxygenase acdA, gene acdA, UniProt A0A2I2F272, EC 1.13.11.52
  L-tryptophan + O2 => N-formyl-L-kynurenine [RHEA:24536] PMID:35748771
  Cofactors: heme
  Evidence for the pathway: experimental (PMID:35748771)
Member: PKS-NRPS hybrid synthetase acdB, gene acdB, UniProt A0A2I2F262, EC 2.3.1.-
  Cofactors: pantetheine 4'-phosphate
  Function: PKS-NRPS hybrid synthetase; part of the gene cluster that mediates the biosynthesis of aspcandine, a pyrrolobenzazepine alkaloid (PubMed:35748771). Initially, the indoleamine 2,3-dioxygenase acdA accepts L-tryptophan and performs the oxidative opening of the indole ring to yield N'-formyl-L-kynurenine, which undergoes the spontaneous deformylation reaction to provide L-kynurenine (PubMed:35748771). The kynurenine 3-monooxygenase acdD then hydroxylates L-kynurenine to afford 3-hydroxy-L-kynurenine (PubMed:35748771). 3-hydroxy-L-kynurenine is activated by the A domain of the NRPS-PKS acdB and subsequently loaded onto the enzyme (PubMed:35748771). The KS domain conducts the decarboxylative condensation of the 3-hydroxy-L-kynurenyl and malonyl moieties, and subsequent nucleophilic attacks by the two amino groups would occur nonenzymatically at two distinct positions, achieving the chain release and the construction of the tricyclic system (PubMed:35748771). Finally, a dehydration reaction completes the biosynthesis to yield aspcandine (PubMed:35748771).
  Evidence for the pathway: experimental (PMID:35748771)
Member: Kynurenine 3-monooxygenase acdD, gene acdD, UniProt A0A2I2F284, EC 1.14.13.9
  L-kynurenine + NADPH + O2 + H(+) = 3-hydroxy-L-kynurenine + NADP(+) + H2O [RHEA:20545] PMID:35748771
  Cofactors: FAD
  Location: Mitochondrion outer membrane
  Evidence for the pathway: experimental (PMID:35748771)

Pathway: Secondary metabolite biosynthesis in Aspergillus candidus.
